Chm, choroidermia (Mus musculus)

Lipid-related gene in the LIPID MAPS Proteome Database (LMP001863). Gene ID 12662. UniProt Q9CS14.

Synonyms: Rep-1
Map Location: X E1 X
GO function: Rab geranylgeranyltransferase activity (IEA)
GO process: blood vessel development (IMP); protein geranylgeranylation (IEA); protein targeting to membrane (IEA)
GO component: cytosol (IEA); Rab-protein geranylgeranyltransferase complex (IEA)
Domains: GDP_dissociation_inhibitor; Rab escort (choroideraemia) protein; Rab protein geranylgeranyltransferase component A, eukaryota